Pathway figure: Targeted regulation of ncRNA intervenes in DN progression
Paper: Research progress on non-coding RNA regulatory networks and targeted therapy in diabetic nephropathy. Xiaxia Wang, et al. Front Endocrinol (Lausanne). 2025;16(NA). PMC12339344, F8
Candidate Homo sapiens genes, from OCR of the figure and alias matching: HK2, GPX4, JUND, MT-CO2, ACSL4, TRAF5, MTOR, PRLR, SMAD2, SMAD3, TGFBI

Caption: Targeted regulation of ncRNA intervenes in DN progression. The transcription factor Sp1 competes for binding to miR-1a-3p by regulating lncRNA-Rmrp, deregulating the inhibitory effect of miR-1a-3p on JunD, promoting MC proliferation and fibrosis, and thus driving DN progression. Germacrone reverses mmu_circRNA_0000309/miR-188-3p/GPX4 axis activation damage to podocytes. In addition, Astragaloside IV promoted the ubiquitinated degradation of TRAF5 protein by up-regulating lncRNA-TUG1, thereby reducing podocyte apoptosis and ameliorating DN pathology. Astragalus polysaccharide promoted autophagy and inhibited renal fibrosis by targeting the lncRNA-Gm41268/PRLR pathway; Dendrobium polysaccharide slowed down the process of renal interstitial fibrosis in DN by inhibiting the expression of LncRNA-XIST, which in turn down-regulated TGF-β1 and its downstream pro-fibrotic signals Smad2/3. Emodin inhibited the NF-κB and PI3K/AKT pathways by regulating the circ_0000064/miR-30c-5p/Lmp7 axis, thereby alleviating HG-induced OS, inflammation, and fibrosis in thylakoid cells. Coptis chinensis reversed EMT and fibrosis and ameliorated DN pathological process by inhibiting lncRNA-CLYBL/miR-204-5p/SNAI1 axis. JPDT-1 improved DN through TGF-β1/SGK1/LncRNA-LOC498759 axis
